Possible Mus musculus genes, matched automatically to the figure's text: Cle, Nrf1, Tfam

Caption: Mitochondria as a target of CO action. CO has been shown to preserve mitochondrial function at low concentration, including preservation of mitochondrial membrane potential which can be disrupted by pro-inflammatory stimuli []. Stimulation of various cell types with CO can modulate mitochondrial ROS (mtROS) production, in a cell type specific and context-specific manner [,,,,,,]. CO can also modulate the activity of mitochondrial hemoproteins, including cytochrome c oxidase (COX). At high concentration CO can inhibit mitochondrial respiration, inhibit mitochondrial energy (ATP) production [], and also modulate the glycolytic pathway in a dose-dependent manner [,]. CO has been implicated in several cellular effects, which include the modulation of apoptosis [,] and (inflammasome-dependent) inflammation [,], that are mediated by mitochondria-derived soluble factors, including cytochrome-c (Cyt-c) and mitochondrial DNA (mtDNA), respectively. Finally, CO has been shown to act as a potent modulator of mitochondrial dynamics and biogenesis in various studies [,,,,,,]. These effects were contingent on the upregulation of regulatory factors: PPAR-γ coactivator-1α (PGC-1α), nuclear respiratory factor 1 (NRF1), and mitochondrial transcription factor A (TFAM) [].
Paper: Therapeutic Potential of Heme Oxygenase-1 and Carbon Monoxide in Acute Organ Injury, Critical Illness, and Inflammatory Disorders. Stefan W. Ryter. Antioxidants (Basel). 2020 Nov;9(11):1153. PMC7699570, F3
Pathway figure: Mitochondria as a target of CO action
